Reaction: (5Z,8Z,11Z,14Z,17Z)-eicosapentaenoate + O2 = 15(R)-hydroperoxy-EPE
Mass and charge balanced.

The same reaction in each source database:
- BiGG: 15(R)-hydroperoxy-EPE = O2 O2 + Timnodonic acid C20:5, n-3
- VMH: O2 + timnodonic acid C20:5, n-3 => 15(R)-hydroperoxy-EPE

Names: Prostaglandin-Endoperoxide Synthase; RE3488

Source identifiers: BiGG RE3488C, BiGG RE3488N, BiGG RE3488R, BiGG RE3488X, VMH RE3488C, VMH RE3488N, VMH RE3488R, VMH RE3488X
MetaNetX MNXR103923
